Candidate Homo sapiens genes, from OCR of the figure and alias matching: TRAF3, TANK, FADD, TAB2, TBK1, IRF3, IRF7

Caption: Innate immune sensing of rhabdovirus infection. In rhabdovirus-infected cells, the viral RNA is mainly detected by RIG-I. Once activated, RIG-I binds to the CARD containing adaptor protein IPS-1 (also known as MAVS, CARDIF or VISA), which phosphorylates IRF3 and/or IRF7 through TRAF3, NAP1 and TBK1/IKKε. Phosphorylated IRF3 and IRF7 homodimerize and translocate into the nucleus where they induce the expression of Type I IFN genes. IPS-1 also interacts with FADD, a death domain-containing adapter involved in death receptor signaling, and RIP1, which induces the activation of the NF-κB pathway. NF-κB is composed of homo- and heterodimeric complexes of members of the Rel family. The most common and best-characterized form of NF-κB is the p65/p50 heterodimer. A new member RelAp43 (p43) of the NF-κB family has been recently identified. Activation of the IκB kinase (IKK) complex, consisting of catalytic kinase subunits (IKKα and/or IKKβ) and the regulatory non-enzymatic scaffold protein NEMO, results in the phosphorylation and subsequence degradation of IκB. This enables free NF-κB to translocate to the nucleus, where it induces target gene expression, including pro-inflammatory cytokine encoding genes. The steps inhibited by the RABV-N and -P proteins, as well as VSV M protein are indicated in the diagram above.
Paper: Resistance to Rhabdoviridae Infection and Subversion of Antiviral Responses. Danielle Blondel, et al. Viruses. 2015 Jul;7(7):3675-3702. PMC4517123, Figure 2
Pathway figure: Innate immune sensing of rhabdovirus infection
